Protein: LIMK2 (LIM domain kinase 2)
Species: Homo sapiens
Database: PhosphoSitePlus regulatory sites
Protein type: EC 2.7.11.1; KINASE; Kinase, protein; Protein kinase, Ser/Thr (non-receptor); Protein kinase, TKL
UniProt: P53671

Modified sites with a known effect (3):
- S283 phosphorylation: EGTLRRRsLRRSNSI | function: protein stabilization; intracellular localization | process: cell adhesion, induced | PMID 15923181; 16820362; 22492986
- T494 phosphorylation: KATTKKRtLRKNDRK | domain PK_Tyr_Ser-Thr | function: protein stabilization; intracellular localization | process: cell adhesion, induced | PMID 16820362; 22492986
- T505 phosphorylation: NDRKKRYtVVGNPYW | domain PK_Tyr_Ser-Thr | function: activity, induced; protein stabilization; molecular association, regulation; intracellular localization; enzymatic activity, induced | process: cell cycle regulation; cell adhesion, induced; cytoskeletal reorganization | protein binding: ROCK2 (induced) | PMID 11171090; 19099536; 21423216; 22492986; 23934191
